EC 1.14.14.14: aromatase (BRENDA) (part 1 of 2)
BRENDA pathways: androgen and estrogen metabolism
KEGG pathways: Steroid hormone biosynthesis

Protein in Homo sapiens: studied in [Bellino 1989, Kellis 1986, Monteiro 2006, Thompson 1974, Fishman 1981, Kellis 1987, Sethumadhavan 1991, Yague 2004, Di Matteo 2016]; CYP19A1 (P11511) [Ghosh 2009, Prior 2017, Di Nardo 2015, Aversa 2016, Magistrato 2017, Martin 2015, Baravalle 2017, Bouchoucha 2014, Hudon Thibeault 2018, Di Nardo 2021, Giampietro 2021, BRENDA reference 764643, Guan 2019, Roleira 2019, Parween 2020, Williams 2019, Acar Cevik 2020, Chayawan 2020, Siddiqui 2021, Caballero Alfonso 2022]
Natural substrates and products in Homo sapiens: androst-4-ene-3,17-dione + 3 O2 + 3 reduced flavoproteins -> estrone + formate + 4 H2O + 3 oxidized flavoproteins (overall reaction) [Kellis 1986, Kellis 1987]; testosterone + 3 O2 + 3 reduced flavoproteins -> 17beta-estradiol + formate + 4 H2O + 3 oxidized flavoproteins (overall reaction) [Kellis 1986, Kellis 1987]
Substrates and products in Homo sapiens: the rate of entry of the first electron into the oxidized P450 substrate complex may be rate limiting in the aromatization of C19 but not C18 steroids [Thompson 1974]; 19-hydroxyandrost-4-ene-3,17-dione + O2 + a reduced flavoprotein -> 19-oxo-androst-4-ene-3,17-dione + 2 H2O + an oxidized flavoprotein [Fishman 1981]; 19-oxoandrost-4-ene-3,17-dione + O2 + a reduced flavoprotein -> estrone + formate + H2O + an oxidized flavoprotein [Fishman 1981]; androst-4-ene-3,17-dione + 3 O2 + 3 reduced flavoproteins -> estrone + formate + 4 H2O + 3 oxidized flavoproteins (product: overall reaction) [Fishman 1981]; androst-4-ene-3,17-dione + O2 + a reduced flavoprotein -> 19-hydroxyandrost-4-ene-3,17-dione + H2O + an oxidized flavoprotein [Fishman 1981]; the aromatization of androstenedione probably involves two successive hydroxylations at the C-19 methyl group, mediated by a common catalytic site with the third and rate-determining 2beta-hydroxylation taking place at a different enzyme site [Fishman 1981]; 16alpha-hydroxytestosterone + 3 O2 + 3 reduced flavoprotein -> (16alpha,17beta)-estra-1(10),2,4-triene-3,16,17-triol + formate + 4 H2O + 3 oxidized flavoprotein (overall reaction) [Kellis 1987]; 19-oxygenated androgen intermediates are biosynthesized sequentially in a step-wise fashion as the cytochrome P450 and NADPH-cytochrome P450 reductase form transient complexes, and the amount of isolatable 19-oxygenated androgen is proportional to the amount of excess cytochrome P450 component; products: (not stated) [Sethumadhavan 1991]; 7-methoxy-4-trifluoromethyl coumarin + H2O + oxidized flavoprotein -> ? + O2 + reduced flavoprotein [Di Matteo 2016]; androst-4-ene-3,17-dione + 3 O2 + 3 reduced flavoproteins -> estrone + formate + 4 H2O + 3 oxidized flavoproteins [Di Nardo 2015, Magistrato 2017, Martin 2015, Roleira 2019, Parween 2020]
Cofactors in Homo sapiens: cytochrome P450 (may be regulated by phosphorylation) [Bellino 1989]; cytochrome P450 (inhibitors 7,8-benzoflavone and chrysin induce spectral changes in the aromatase cytochrome P450) [Kellis 1986]; cytochrome P450 (specific content of 11.5 nmol of P450/mg of protein. Enzyme displays spectroscopic properties typical of the ferric and ferrous forms of cytochrome P-450) [Kellis 1987]
Inhibitors (-) in Homo sapiens: treatment with alkaline phosphatase results in loss of activity, as well as incubation in phosphate-free buffer [Bellino 1989]; 7,8-Benzoflavone (competitive inhibitor, induces spectral changes in the aromatase cytochrome P450) [Kellis 1986]; apigenin [Kellis 1986]; chrysin (competitive inhibitor, induces spectral changes in the aromatase cytochrome P450) [Kellis 1986]; flavanone [Kellis 1986]; flavone [Kellis 1986]; not inhibitory: 5,6-benzoflavone [Kellis 1986]; quercetin [Kellis 1986]; 8-prenylnaringenin (flavonoid isolated from hop, inhibits enzyme activity, no effect on enzyme expression) [Monteiro 2006]; isoxanthohumol (flavonoid isolated from hop, inhibits enzyme activity, no effect on enzyme expression) [Monteiro 2006]; lager beer, alcohol-free beer, stout beer, and xanthohumol-rich stout beer significantly decrease aromatase activity [Monteiro 2006]; xanthohumol (flavonoid isolated from hop, inhibits enzyme activity, no effect on enzyme expression) [Monteiro 2006]; 19-hydroxyandrost-4-ene-3,17-dione (competitive with substrates androst-4-ene-3,17-dione and 19-oxoandrost-4-ene-3,17-dione) [Thompson 1974]; 19-nortestosterone (competitive inhibitor of both aromatization and cytochrome P450 binding of androst-4-ene-3,17-dione) [Thompson 1974]; 19-oxoandrost-4-ene-3,17-dione (competitive with substrates androst-4-ene-3,17-dione and 19-hydroxyandrost-4-ene-3,17-dione) [Thompson 1974]; Aminoglutethimide (0.005 mM, 54% residual activity) [Thompson 1974]; androst-4-ene-3,17-dione (competitive inhibitor of both aromatization and cytochrome P450 binding of 19-nortestosterone) [Thompson 1974]; diethylaminoethyl-2,2-diphenylvalerate (0.05 mM, 64% residual activity) [Thompson 1974]; KCN (5 mM, 80% residual activity) [Thompson 1974]; 19-hydroxyandrost-4-ene-3,17-dione (competitively inhibits the formation of 19-hydroxyandrost-4-ene-3,17-dione and estrogen) [Fishman 1981]; 19-oxoandrost-4-ene-3,17-dione (competitively inhibits the formation of 19-oxoandrost-4-ene-3,17-dione and estrogen) [Fishman 1981]; 1-(3-bromo-4-methoxybenzene-1-sulfonyl)-3-[(1H-imidazol-1-yl)methyl]piperidine [Di Matteo 2016]; 1-[3-(2-chloro-6-nitrophenyl)benzene-1-sulfonyl]-3-[(1H-imidazol-1-yl)methyl]piperidine [Di Matteo 2016]; 4-[3-[(1H-imidazol-1-yl)methyl]piperidine-1-sulfonyl]-2,1,3-benzothiadiazole [Di Matteo 2016]; SYN 20028567 (nonsteroidal lead compound for aromatase inhibition) [Di Matteo 2016]; 2-(pyridin-3-yl)-1H-indole [Prior 2017]; 2-phenyl-1H-indole-3-carbonitrile [Prior 2017]
Inhibitors (-) in Homo sapiens: 5-nitro-2-phenyl-1H-indole (compound is inhibitory toward aromatase and induces quinone reductase 1) [Prior 2017]; anastrozole (azole inhibitor, binding is independent of pH) [Di Nardo 2015]; exemestane (steroidal inhibitor, binding is dependent of pH) [Di Nardo 2015]; letrozole [Magistrato 2017, Acar Cevik 2020]; sildenafil partial and mixed inhibitor with a maximal inhibition of 35%, KD value 0.58 mM. Sildenafil binds to the heme iron via its 6th axial water ligand [Baravalle 2017]; (E)-2,4-dimethoxy-N-(4-(phenyldiazenyl)phenyl)benzenesulfonamide (not effective on HFF-1 cells) [Giampietro 2021]; (E)-4-cyano-N-(4-(phenyldiazenyl)phenyl)benzenesulfonamide (not effective on HFF-1 cells) [Giampietro 2021]; (E)-N-((1H-benzo[d]imidazole-2-yl)methyl)-2,4-dimethoxy-N-(4-(phenyldiazenyl)phenyl)benzenesulfonamide (treatment induces a dose-dependent increase of the percentage of cells found in the apoptotic stage, compound shows an anti-proliferative effect on MCF-7 cells, being blocked in the G1/S phase checkpoint. Compound is not effective on HFF-1 cells) [Giampietro 2021]; resveratrol [Giampietro 2021]; 6alpha-allylandrost-4-ene-3,17-dione [Roleira 2019]; 6alpha-allylandrosta-1,4-diene-3,17-dione (competitive, irreversible, at 0.010 mM 99.2% inhibition of activity in MCF-7aro cells) [Roleira 2019]; 6alpha-methylandrost-4-en-17-one [Roleira 2019]; 6alpha-methylandrost-4-ene-3,17-dione (competitive, reversible, at 0.010 mM 98.5% inhibition of activity in MCF-7aro cells) [Roleira 2019]; 7alpha-allyl-4-hydroxyandrost-4-ene-3,17-dione [Roleira 2019]; exemestane [Roleira 2019]; formestane [Roleira 2019]; for modification of androstane inhibotrs, position C-6alpha is better to functionalize than C-7alpha, except when there is a C-4 substituent simultaneously [Roleira 2019]; letrozole (0.001 mM, complete inhibition of activity in cell lines) [Williams 2019]; 3-(4-(1H-benzo[d]imidazol-2-yl)phenyl)-6-(4-cyanophenyl)-7H-[1,2,4]triazole[3,4-b][1,3,4]thiadiazine [Acar Cevik 2020]; 3-(4-(1H-benzo[d]imidazol-2-yl)phenyl)-6-(4-fluorophenyl)-7H-[1,2,4]triazole[3,4-b][1,3,4]thiadiazine [Acar Cevik 2020]; 3-(4-(5-chloro-1H-benzo[d]imidazol-2-yl)phenyl)-6-(4-cyanophenyl)-7H-[1,2,4]triazole [3,4-b][1,3,4]thiadiazine [Acar Cevik 2020]; 3-(4-(5-chloro-1H-benzo[d]imidazol-2-yl)phenyl)-6-(4-fluorophenyl)-7H-[1,2,4]triazole [3,4-b][1,3,4]thiadiazine [Acar Cevik 2020]; analysis of triazoles, diazoles, and thiazoles for their reversible inhibition and agonist activity. The chemical nature and position of substituents (chemical groups) on diazoles and triazole ring have different contributions to inhibition, while functional groups having resonating charges have a significant role for agonist activity. The electrophilicity originates from the interelectronic exchange interaction, the LUMO energy and spherical shape are the key factors. The antagonist activity of diazoles is electronically a function of HOMONL energy and stereochemically a function of branching index and number of ring system. Localized charges have a negative contribution to the agonist activity, whereas the delocalized charges in diazoles and thiazoles increase the agonist behaviour [Chayawan 2020]
Inhibitors (-) in Homo sapiens: 17beta,11alpha-dihydroxy-17alpha-methylandrosta-2-oxa-4-ene-3-one [Siddiqui 2021]; ganaxolone (steroidal anti-epileptic drug) [Siddiqui 2021]; oxandrolone (steroidal anabolic drug) [Siddiqui 2021]; structural requirements for azole chemicals with respect to the aromatase enzyme CYP19A1 activity. 21 structural alerts are associated with aromatase activity, identified from 326 azole-based drugs. Simple methylation of 1,3-thiazole, imidazole and xanthine scaffolds results inactivity while methylated 1,2,4-triazoles are active. Amination of 1,3-thiazole and benzothiazole, and arylation of 1,3-thiazole and diazole scaffolds are significant for activity. Agonist activity of thiazole and its derivatives can be tuned to inactive or antagonist under specific chemicals substitutions at different positions of the 1,3-thiazole ring. The activity of N-ethyl-1,2,4-triazole chemicals (mostly antagonist) can be increased by introducing a better electron donating group at the beta-carbon. Diazoles such as imidazolium ionic liquids and N-alkyl imidazoles have antagonist activity irrespective of the substitituents attached [Caballero Alfonso 2022]
Ki in Homo sapiens: 0.00038 mM for 19-hydroxyandrost-4-ene-3,17-dione (substrate 19-oxoandrost-4-ene-3,17-dione, pH 7.0, 37°C) [Fishman 1981]; 0.00045 mM for 19-hydroxyandrost-4-ene-3,17-dione (substrate androst-4-ene-3,17-dione, pH 7.0, 37°C) [Fishman 1981]; 0.0015 mM for 19-oxoandrost-4-ene-3,17-dione (substrate 19-hydroxyandrost-4-ene-3,17-dione, pH 7.0, 37°C) [Fishman 1981]; 0.003 mM for 19-oxoandrost-4-ene-3,17-dione (substrate androst-4-ene-3,17-dione, pH 7.0, 37°C) [Fishman 1981]; 0.000023 mM for 6alpha-allylandrosta-1,4-diene-3,17-dione (pH 7.4, 37°C) [Roleira 2019]; 0.000025 mM for 6alpha-methylandrost-4-ene-3,17-dione (pH 7.4, 37°C) [Roleira 2019]
IC50 in Homo sapiens: 0.00006 mM for 7,8-Benzoflavone (substrate testosterone, pH 7.2, 37°C) [Kellis 1986]; 0.00007 mM for 7,8-Benzoflavone (substrate androst-4-ene-3,17-dione, pH 7.2, 37°C) [Kellis 1986]; 0.0004 mM for chrysin (substrate testosterone, pH 7.2, 37°C) [Kellis 1986]; 0.0005 mM for chrysin (substrate androst-4-ene-3,17-dione, pH 7.2, 37°C) [Kellis 1986]; 0.001 mM for apigenin (substrate testosterone, pH 7.2, 37°C) [Kellis 1986]; 0.0012 mM for apigenin (substrate androst-4-ene-3,17-dione, pH 7.2, 37°C) [Kellis 1986]; 0.005 mM for flavone (substrate testosterone, pH 7.2, 37°C) [Kellis 1986]; 0.005 mM for flavanone (substrate testosterone, pH 7.2, 37°C) [Kellis 1986]; 0.008 mM for flavone (substrate androst-4-ene-3,17-dione, pH 7.2, 37°C) [Kellis 1986]; 0.008 mM for flavanone (substrate androst-4-ene-3,17-dione, pH 7.2, 37°C) [Kellis 1986]; 0.01 mM for quercetin (substrate testosterone, pH 7.2, 37°C) [Kellis 1986]; 0.012 mM for quercetin (substrate androst-4-ene-3,17-dione, pH 7.2, 37°C) [Kellis 1986]; 0.000065 mM for 8-prenylnaringenin (pH not specified in the publication, temperature not specified in the publication) [Monteiro 2006]; 0.0203 mM for xanthohumol (pH not specified in the publication, temperature not specified in the publication) [Monteiro 2006]; 0.081 mM for isoxanthohumol (pH not specified in the publication, temperature not specified in the publication) [Monteiro 2006]; 0.000006 mM for 1-(3-bromo-4-methoxybenzene-1-sulfonyl)-3-[(1H-imidazol-1-yl)methyl]piperidine (pH not specified in the publication, temperature not specified in the publication) [Di Matteo 2016]; 0.000007 mM for 4-[3-[(1H-imidazol-1-yl)methyl]piperidine-1-sulfonyl]-2,1,3-benzothiadiazole (pH not specified in the publication, temperature not specified in the publication) [Di Matteo 2016]; 0.000009 mM for 1-[3-(2-chloro-6-nitrophenyl)benzene-1-sulfonyl]-3-[(1H-imidazol-1-yl)methyl]piperidine (pH not specified in the publication, temperature not specified in the publication) [Di Matteo 2016]; 0.000009 mM for SYN 20028567 (pH not specified in the publication, temperature not specified in the publication) [Di Matteo 2016]; 0.00161 mM for 2-phenyl-1H-indole-3-carbonitrile (pH not specified in the publication, temperature not specified in the publication) [Prior 2017]; 0.00305 mM for 2-(pyridin-3-yl)-1H-indole (pH not specified in the publication, temperature not specified in the publication) [Prior 2017]; 0.009 mM for 5-nitro-2-phenyl-1H-indole (pH not specified in the publication, temperature not specified in the publication) [Prior 2017]
IC50 in Homo sapiens: 0.0016 mM for (E)-2,4-dimethoxy-N-(4-(phenyldiazenyl)phenyl)benzenesulfonamide (pH not specified in the publication, temperature not specified in the publication) [Giampietro 2021]; 0.0057 mM for (E)-N-((1H-benzo[d]imidazole-2-yl)methyl)-2,4-dimethoxy-N-(4-(phenyldiazenyl)phenyl)benzenesulfonamide (pH not specified in the publication, temperature not specified in the publication) [Giampietro 2021]; 0.0079 mM for (E)-4-cyano-N-(4-(phenyldiazenyl)phenyl)benzenesulfonamide (pH not specified in the publication, temperature not specified in the publication) [Giampietro 2021]; 0.08 mM for resveratrol (pH not specified in the publication, temperature not specified in the publication) [Giampietro 2021]; 0.000042 mM for formestane (pH 7.4, 37°C) [Roleira 2019]; 0.00005 mM for exemestane (pH 7.4, 37°C) [Roleira 2019]; 0.000055 mM for 6alpha-allylandrosta-1,4-diene-3,17-dione (pH 7.4, 37°C) [Roleira 2019]; 0.00006 mM for 6alpha-methylandrost-4-ene-3,17-dione (pH 7.4, 37°C) [Roleira 2019]; 0.000105 mM for 6alpha-allylandrost-4-ene-3,17-dione (pH 7.4, 37°C) [Roleira 2019]; 0.00011 mM for 7alpha-allyl-4-hydroxyandrost-4-ene-3,17-dione (pH 7.4, 37°C) [Roleira 2019]; 0.00017 mM for 6alpha-methylandrost-4-en-17-one (pH 7.4, 37°C) [Roleira 2019]; 0.000024 mM for letrozole (pH not specified in the publication, temperature not specified in the publication) [Acar Cevik 2020]; 0.000032 mM for 3-(4-(1H-benzo[d]imidazol-2-yl)phenyl)-6-(4-cyanophenyl)-7H-[1,2,4]triazole[3,4-b][1,3,4]thiadiazine (pH not specified in the publication, temperature not specified in the publication) [Acar Cevik 2020]; 0.00156 mM for 3-(4-(5-chloro-1H-benzo[d]imidazol-2-yl)phenyl)-6-(4-cyanophenyl)-7H-[1,2,4]triazole [3,4-b][1,3,4]thiadiazine (pH not specified in the publication, temperature not specified in the publication) [Acar Cevik 2020]; 0.00172 mM for 3-(4-(1H-benzo[d]imidazol-2-yl)phenyl)-6-(4-fluorophenyl)-7H-[1,2,4]triazole[3,4-b][1,3,4]thiadiazine (pH not specified in the publication, temperature not specified in the publication) [Acar Cevik 2020]; 0.00228 mM for 3-(4-(5-chloro-1H-benzo[d]imidazol-2-yl)phenyl)-6-(4-fluorophenyl)-7H-[1,2,4]triazole [3,4-b][1,3,4]thiadiazine (pH not specified in the publication, temperature not specified in the publication) [Acar Cevik 2020]; 0.0006 mM for 17beta,11alpha-dihydroxy-17alpha-methylandrosta-2-oxa-4-ene-3-one (pH 7.4, 37°C) [Siddiqui 2021]; 0.00081 mM for oxandrolone (pH 7.4, 37°C) [Siddiqui 2021]; 0.00138 mM for ganaxolone (pH 7.4, 37°C) [Siddiqui 2021]
KM in Homo sapiens: 0.00006 mM for androst-4-ene-3,17-dione (pH 7.2, 37°C) [Kellis 1987]; 0.00021 mM for testosterone (pH 7.2, 37°C) [Kellis 1987]; 0.058 mM for 16alpha-hydroxytestosterone (pH 7.2, 37°C) [Kellis 1987]; for androst-4-ene-3,17-dione (the Km values increase 1.5fold from pH 6.5 to 7.4similar to the Kd values, temperature not specified in the publication) [Di Nardo 2015]
Specific activity in Homo sapiens: 57 µmol/min/mg (pH 7.2, 37°C) [Kellis 1987]
Function in Homo sapiens: physiological function (dimerization of the human P450arom, primarily via salt bridges at the I-H loop, leads to greater activity and reduced release of intermediates compared to porcine aromatase) [Martin 2015]; metabolism (CYP19A1 protein structure is organized in two main clusters, whose connectivity is altered by ligand binding. Upon substrate or inhibitor binding, the wild-type enzyme undergoes a conformational change leading to a more compact tertiary structure. In single-nucleotide polymorphisms R264C and R264H the exchange rates in the ligand-free and -bound forms are similar, and the quenching effect on tryptophan-224 observed upon ligand binding in the wild-type, is absent in both variants. Helices F and G between the two clusters that form the substrate channel to the active site have a connecting role) [Di Nardo 2021]
Expression in Homo sapiens: down-regulated (phosphodiesterase type-5 inhibitor tadalafil inhibits aromatase mRNA and protein expression leading to an increase in testosterone levels in the supernatants) [Aversa 2016]; down-regulated (dexamethasone (100 nM) and vascular endothelial growth factor (5 ng/ml) decrease CYP19A1 mRNA levels, while having no effect on aromatase activity) [Hudon Thibeault 2018]; CYP19A1 mRNA levels and aromatase activity in villous cytotrophoblast cells reach a maximum after about 48 h of culture [Hudon Thibeault 2018]; up-regulated (forskolin (10 mM) and myristate acetate (1 mM) increases CYP19A1 mRNA levels by 1.8- and 1.6fold, respectively, as well as inducing aromatase catalytic activity) [Hudon Thibeault 2018]; up-regulated (expression is upregulated upon treatment with benzophenone-2, 4-phenylphenol, bisphenol A, bisphenol S, and n-butylparaben. Cells treated with DDT, methoxychlor, benzophenone-2,4-phenylphenol, bisphenol A, bisphenol S, and n-butylparaben, display significantly increased aromatase enzyme activity) [Williams 2019]
Localisation in Homo sapiens: microsome [Bellino 1989, Kellis 1986, Thompson 1974, Kellis 1987, Sethumadhavan 1991, Roleira 2019]; cytoplasm [Yague 2004]
Source tissue in Homo sapiens: placenta [Bellino 1989, Kellis 1986, Thompson 1974, Fishman 1981, Kellis 1987, Sethumadhavan 1991, Ghosh 2009, Prior 2017, Hudon Thibeault 2018, Roleira 2019, Siddiqui 2021]; ovary [Kellis 1986]; JAR cell (trophoblastic tumor cell of placenta) [Monteiro 2006]; glioma cell [Yague 2004]; T-98G cell (cell line expresses aromatase mRNA and shows a cytoplasmic pattern of aromatase immunoreactivity. In addition, the cell line expresses estrogen receptor alpha) [Yague 2004]; U-373MG cell (cell line expresses aromatase mRNA and shows a cytoplasmic pattern of aromatase immunoreactivity. In addition, the cell line expresses estrogen receptor alpha) [Yague 2004]; SAOS-2 cell [Aversa 2016]; cytotrophoblast (villous cytotrophoblast cells) [Hudon Thibeault 2018]; MCF-7 cell [Giampietro 2021, Williams 2019, Acar Cevik 2020]; JEG-3 cell [Guan 2019]; HMF3A cell [Williams 2019]; ZR-75-1 cell [Williams 2019]; NIH-3T3 cell [Acar Cevik 2020]
Post-translational modification in Homo sapiens: phosphoprotein (treatment with alkaline phosphatase results in loss of activity) [Bellino 1989]
Variants in Homo sapiens: D309N (mutant retains its ability to bind to androstenedione across the entire pH range studied) [Di Nardo 2015]; R192H (homozygous CYP19A1 mutation identified in two siblings of consanguineous parents. Mutation causes a severe phenotype of aromatase deficiency in a 46,XX newborn and maybe hypospadias and cryptorchidism in a 46,XY, but no maternal androgen excess during pregnancy) [Bouchoucha 2014]; R264C (single nuclotide polymorphism, impairs the correct binding of both substrate and inhibitor molecules. contrary to wild-type, mutant undergoes a less efficient packing process, suggesting a minor flexibility of the mobile segments) [Di Nardo 2021]; R264H (single nuclotide polymorphism, impairs the correct binding of both substrate and inhibitor molecules. contrary to wild-type, mutant undergoes a less efficient packing process, suggesting a minor flexibility of the mobile segments) [Di Nardo 2021]; R264C (with the wild-type cytochrome P450 oxidoreductase POR as a redox partner, polymorphism R264C shows only 15% of wild-type aromatase activity. With variant P284L-POR as a redox partner, R264C loses all activity but retains 6.7% of activity with P284T-POR) [Parween 2020]; R264H (with the wild-type cytochrome P450 oxidoreductase POR as a redox partner, polymorphism R264H shows 87% of wild-type aromatase activity but low activities with both the POR-P284L as well as the POR-P284T variants. The R264H variant has more than threefold higher activity compared to wild-type when the POR-Y607C variant is used as the redox partner) [Parween 2020]
Subunits in Homo sapiens: x * 55000, SDS-PAGE [Kellis 1987]; multimer enzyme is composed of cytochrome P450 and NADPH-cytochrome P450 reductase components [Sethumadhavan 1991]; homodimer (FRET and crtystallization data) [Martin 2015]
Molecular weight in Homo sapiens: 55000 Da (x * 55000, SDS-PAGE) [Kellis 1987]
pH range in Homo sapiens: androstenedione binding is pH-dependent. The apparent pKa for Asp309 is 8.2, and the residue is protonated at physiological pH. A D309N mutant binds androstenedione across the entire pH range studied [Di Nardo 2015]
Crystal structure in Homo sapiens: to 1.8 A resolution, in complex with its natural substrate androst-4-ene-3,17-dione. Aromatase has an androgen-specific cleft that binds the androstenedione molecule snugly. Hydrophobic and polar residues complement the steroid backbone [Ghosh 2009]; molecular docking studies with inhibitors based on PDB entry 3EQM. The 2-arylindoles prefer binding with the 2-aryl group toward a small hydrophobic pocket within the active site. The C-5 electron withdrawing group on indole may have an important role and form a hydrogen bond with Ser478 (OH). Meta-pyridyl analogs may orient with the pyridyl 3'-nitrogen coordinating with the heme group [Prior 2017]; free energy simulations of the entry/exit routes preferentially followed by substrate androstenedione and inhibitor letrozole. Two channels appear accessible to their entrance, while only one exit route appears to be preferential, ligand channeling is associated with large enzyme structural rearrangements [Magistrato 2017]; molecular dynamics simulations of the dimeric interfaces, i.e.residues 45-496 [Martin 2015]
Cloning in Homo sapiens: expression in Escherichia coli [Martin 2015]
Purification in Homo sapiens: from microsome. Full enzymatic activity can be reconstituted with rabbit liver microsomal cytochrome P-450 reductase and Nonidet P-40 [Kellis 1987]
Application in Homo sapiens: medicine (tumor-associated stroma tissues display high aromatase activities. High progesterone receptor intensity levels decrease this activity level. Tumor tissue specific aromatase activity levels of postmenopausal patients' tend to be lower compared to healthy premenopausal subjects'. Low aromatase activity in tumor tissues is associated with low grade and late stage cancers) [BRENDA reference 764643]; medicine in the trophoblast choriocarcinoma cell line, JEG-3, the expression of let-7g microRNA is downregulated, but upregulated in primary term trophoblast. Aromatase is upregulated in JEG-3 cells but downregulated in primary trophoblast. Let-7g antagomirs and mimics increase and decrease aromatase expression, respectively, and Let-7g directly targets the 3'-untranslated region of CYP19A1 mRNAlet-7g antagomirs and mimics robustly increase and decrease production of estradiol, respectively [Guan 2019]; medicine (allelic variants of CYP19A1 when present with a variant form of cytochrome P450 oxidoreductase POR may show different activities, and combined effects of natural variations in both the enzymes should be considered when genetic data are available) [Parween 2020]; medicine (phenolic endocrine-disrupting compounds DDT, methoxychlor, benzophenone-2, bisphenol A, bisphenol S, 4-phenylphenol and n-butylparaben upregulate aromatase mRNA expression, increase aromatase activity, significantly increase the aromatase-induced biosynthesis of 17beta-estradiol, and increase ERalpha positive breast cell proliferation) [Williams 2019]
Names used in Homo sapiens: CYP19A1 [Ghosh 2009, Prior 2017, Di Nardo 2015, Magistrato 2017, Bouchoucha 2014, Hudon Thibeault 2018, Guan 2019, Parween 2020, Williams 2019, Siddiqui 2021]; cytochrome P450 aromatase [Martin 2015]; P450arom [Martin 2015]

References:
[Bellino 1989] Bellino, F.; Holben, L. Placental estrogen synthetase (aromatase): Evidence for phosphatase-dependent inactivation (1989), Biochem. Biophys. Res. Commun., 162, 498-504.
[Kellis 1986] Kellis, J.T.; Nesnow, S.; Vickery, L.E. Inhibition of aromatase cytochrome P-450 (estrogen synthetase) by derivatives of alpha-naphthoflavone (1986), Biochem. Pharmacol., 35, 2887-2891.
[Monteiro 2006] Monteiro, R.; Becker, H.; Azevedo, I.; Calhau, C. Effect of hop (Humulus lupulus L.) flavonoids on aromatase (estrogen synthase) activity (2006), J. Agric. Food Chem., 54, 2938-2943.
[Thompson 1974] Thompson, E.A.Jr.; Siiteri, P.K. The involvement of human placental microsomal cytochrome P-450 in aromatization (1974), J. Biol. Chem., 249, 5373-5378.
[Fishman 1981] Fishman, J.; Goto, J. Mechanism of estrogen biosynthesis. Participation of multiple enzyme sites in placental aromatase hydroxylations (1981), J. Biol. Chem., 256, 4466-4471.
[Kellis 1987] Kellis, J.T.; Vickery, L.E. Purification and characterization of human placental aromatase cytochrome P-450 (1987), J. Biol. Chem., 262, 4413-20.
[Sethumadhavan 1991] Sethumadhavan, K.; Bellino, F. Human placental estrogen synthetase (aromatase). Effect of environment on the kinetics of protein-protein and substrate-protein interactions and the production of 19-oxygenated androgen intermediates in the purified reconstituted cytochrome P450 enzyme system (1991), J. Steroid Biochem. Mol. Biol., 39, 381-394.
[Ghosh 2009] Ghosh, D.; Griswold, J.; Erman, M.; Pangborn, W. Structural basis for androgen specificity and oestrogen synthesis in human aromatase (2009), Nature, 457, 219-223.
[Yague 2004] Yague, J.G.; Lavaque, E.; Carretero, J.; Azcoitia, I.; Garcia-Segura, L.M. Aromatase, the enzyme responsible for estrogen biosynthesis, is expressed by human and rat glioblastomas (2004), Neurosci. Lett., 368, 279-284.
[Di Matteo 2016] Di Matteo, M.; Ammazzalorso, A.; Andreoli, F.; Caffa, I.; De Filippis, B.; Fantacuzzi, M.; Giampietro, L.; Maccallini, C.; Nencioni, A.; Parenti, M.D.; Soncini, D.; Del Rio, A.; Amoroso, R. Synthesis and biological characterization of 3-(imidazol-1-ylmethyl)piperidine sulfonamides as aromatase inhibitors (2016), Bioorg. Med. Chem. Lett., 26, 3192-3194 .
[Prior 2017] Prior, A.M.; Yu, X.; Park, E.J.; Kondratyuk, T.P.; Lin, Y.; Pezzuto, J.M.; Sun, D. Structure-activity relationships and docking studies of synthetic 2-arylindole derivatives determined with aromatase and quinone reductase 1 (2017), Bioorg. Med. Chem. Lett., 27, 5393-5399 .
[Di Nardo 2015] Di Nardo, G.; Breitner, M.; Bandino, A.; Ghosh, D.; Jennings, G.K.; Hackett, J.C.; Gilardi, G. Evidence for an elevated aspartate pK(a) in the active site of human aromatase (2015), J. Biol. Chem., 290, 1186-1196 .
[Aversa 2016] Aversa, A.; Fittipaldi, S.; Bimonte, V.M.; Wannenes, F.; Papa, V.; Francomano, D.; Greco, E.A.; Lenzi, A.; Migliaccio, S. Tadalafil modulates aromatase activity and androgen receptor expression in a human osteoblastic cell in vitro model (2016), J. Endocrinol. Invest., 39, 199-205 .
[Magistrato 2017] Magistrato, A.; Sgrignani, J.; Krause, R.; Cavalli, A. Single or multiple access channels to the CYP450s active site? An answer from free energy simulations of the human aromatase enzyme (2017), J. Phys. Chem. Lett., 8, 2036-2042 .
[Martin 2015] Martin, L.L.; Holien, J.K.; Mizrachi, D.; Corbin, C.J.; Conley, A.J.; Parker, M.W.; Rodgers, R.J. Evolutionary comparisons predict that dimerization of human cytochrome P450 aromatase increases its enzymatic activity and efficiency (2015), J. Steroid Biochem. Mol. Biol., 154, 294-301 .
[Baravalle 2017] Baravalle, R.; Valetti, F.; Catucci, G.; Gambarotta, G.; Chiesa, M.; Maurelli, S.; Giamello, E.; Barone, I.; Catalano, S.; Ando, S.; Di Nardo, G.; Gilardi, G. Effect of sildenafil on human aromatase activity From in vitro structural analysis to catalysis and inhibition in cells (2017), J. Steroid Biochem. Mol. Biol., 165, 438-447 .
[Bouchoucha 2014] Bouchoucha, N.; Samara-Boustani, D.; Pandey, A.V.; Bony-Trifunovic, H.; Hofer, G.; Aigrain, Y.; Polak, M.; Flueck, C.E. Characterization of a novel CYP19A1 (aromatase) R192H mutation causing virilization of a 46,XX newborn, undervirilization of the 46,XY brother, but no virilization of the mother during pregnancies (2014), Mol. Cell. Endocrinol., 390, 8-17 .
[Hudon Thibeault 2018] Hudon Thibeault, A.A.; Vaillancourt, C.; Sanderson, J.T. Profile of CYP19A1 mRNA expression and aromatase activity during syncytialization of primary human villous trophoblast cells at term (2018), Biochimie, 148, 12-17 .
[Di Nardo 2021] Di Nardo, G.; Di Venere, A.; Zhang, C.; Nicolai, E.; Castrignano, S.; Di Paola, L.; Gilardi, G.; Mei, G. Polymorphism on human aromatase affects protein dynamics and substrate binding spectroscopic evidence (2021), Biol. Direct, 16, 008 .
[Giampietro 2021] Giampietro, L.; Gallorini, M.; Gambacorta, N.; Ammazzalorso, A.; De Filippis, B.; Della Valle, A.; Fantacuzzi, M.; Maccallini, C.; Mollica, A.; Cataldi, A.; Nicolotti, O.; Amoroso, R. Synthesis, structure-activity relationships and molecular docking studies of phenyldiazenyl sulfonamides as aromatase inhibitors (2021), Eur. J. Med. Chem., 224, 113737 .
[BRENDA reference 764643] BRENDA reference 764643 
[Guan 2019] Guan, Y.; Lu, Y.; Wang, Y.; Xue, K. Let-7g inhibits synthesis of estradiol by downregulating activity of aromatase in JEG3 cells (2019), J. Cell. Biochem., 120, 1819-1826 .
[Roleira 2019] Roleira, F.M.F.; Varela, C.; Amaral, C.; Costa, S.C.; Correia-da-Silva, G.; Moraca, F.; Costa, G.; Alcaro, S.; Teixeira, N.A.A.; Tavares da Silva, E.J. C-6alpha- vs C-7alpha-substituted steroidal aromatase inhibitors which is better? synthesis, biochemical evaluation, docking studies, and structure-activity relationships (2019), J. Med. Chem., 62, 3636-3657 .
[Parween 2020] Parween, S.; DiNardo, G.; Baj, F.; Zhang, C.; Gilardi, G.; Pandey, A.V. Differential effects of variations in human P450 oxidoreductase on the aromatase activity of CYP19A1 polymorphisms R264C and R264H (2020), J. Steroid Biochem. Mol. Biol., 196, 105507 .
[Williams 2019] Williams, G.P.; Darbre, P.D. Low-dose environmental endocrine disruptors, increase aromatase activity, estradiol biosynthesis and cell proliferation in human breast cells (2019), Mol. Cell. Endocrinol., 486, 55-64 .
[Acar Cevik 2020] Acar Cevik, U.; Kaya Cavusoglu, B.; Saglik, B.N.; Osmaniye, D.; Levent, S.; Ilgin, S.; Oezkay, Y.; Kaplancikli, Z.A. Synthesis, docking studies and biological activity of new benzimidazole-triazolothiadiazine derivatives as aromatase inhibitor (2020), Molecules, 25, 1642 .
[Chayawan 2020] Chayawan, C.; Toma, C.; Benfenati, E.; Caballero Alfonso, A. Towards an understanding of the mode of action of human aromatase activity for azoles through quantum chemical descriptors-based regression and structure activity relationship modeling analysis (2020), Molecules, 25, 739 .
[Siddiqui 2021] Siddiqui, M.; Atia-tul-Waha, A.; Naveed Shaikh, N.; Baydoun, E.; Atta-ur-Rahma, A.; Choudhary, M. Biocatalytic transformation of steroidal drugs oxandrolone and ganaxolone, and aromatase inhibitory activity of transformed products (2021), Phytochem. Lett., 44, 137-141 .
[Caballero Alfonso 2022] Caballero Alfonso, A.Y.; Mora Lagares, L.; Novic, M.; Benfenati, E.; Kumar, A.; Chayawan, A. Exploration of structural requirements for azole chemicals towards human aromatase CYP19A1 activity Classification modeling, structure-activity relationships and read-across study (2022), Toxicol. In Vitro, 81, 105332 .